Disease: Familial advanced sleep phase syndrome
KEGG disease H00688
Category: Nervous system disease

Familial advanced sleep phase syndrome (FASPS) is characterized by a stable sleep schedule with a 4-hour advance than the conventional or desired time. FASPS is associated with mutations in PER2, whose level oscillates with a nearly 24 hour period. Recently, it has been reported that FASPS is also caused by mutations in CSNK1D gene and PER3 gene.

## Genes
(FASPS1) PER2 (period circadian regulator 2)
(FASPS2) CSNK1D (casein kinase 1 delta)
(FASPS3) PER3 (period circadian regulator 3)
(FASPS4) TIMELESS (timeless circadian regulator)

## Pathways
Circadian rhythm (hsa04710)
Circadian entrainment (hsa04713)

## Classification
Human diseases in ICD-11 classification > 07 Sleep-wake disorders > Circadian rhythm sleep-wake disorders > 7A61  Advanced sleep-wake phase disorder

## Cross-references
ICD-11: 7A61
MeSH: C565789
OMIM: 604348 615224 616882 620015

## References
Barion A. Circadian rhythm sleep disorders. Dis Mon 57:423-37 (2011) doi:10.1016/j.disamonth.2011.06.003
Bjorvatn B and Pallesen S. A practical approach to circadian rhythm sleep disorders. Sleep Med Rev 13:47-60 (2009) doi:10.1016/j.smrv.2008.04.009
Jones CR et al. Familial advanced sleep-phase syndrome: A short-period circadian rhythm variant in humans. Nat Med 5:1062-5 (1999) doi:10.1038/12502
Toh KL et al. An hPer2 phosphorylation site mutation in familial advanced sleep phase syndrome. Science 291:1040-3 (2001) PMID:11232563 [FASPS1]
Brennan KC et al. Casein kinase idelta mutations in familial migraine and advanced sleep phase. Sci Transl Med 5:183ra56, 1-11 (2013) PMID:23636092 [FASPS2]
Zhang L et al. A PERIOD3 variant causes a circadian phenotype and is associated with a seasonal mood trait. Proc Natl Acad Sci U S A 113:E1536-44 (2016) PMID:26903630 [FASPS3]
Kurien P et al. TIMELESS mutation alters phase responsiveness and causes advanced sleep phase. Proc Natl Acad Sci U S A 116:12045-12053 (2019) PMID:31138685 [FASPS4]
